A compound

Properties
  Formula: C15H17N3O3
  Exact mass: 287.127
  Mol weight: 287.3138

Name of this compound: SR95531
KEGG compound C13796

Cross-references
  PubChem: 854041
  ChEBI: 34968
  NIKKAJI: J331.170H
